Curated chemical-gene interactions, Comparative Toxicogenomics Database
Organism: Caenorhabditis elegans

The compound results in decreased expression of mRNA:
- folt-1 (PMID 17475669)

Interactions in context:
- 4,4'-Diisothiocyanostilbene-2,2'-Disulfonic Acid inhibits the reaction [FOLT-1 protein results in increased uptake of the compound] (PMID 17475669)
- 4-Acetamido-4'-isothiocyanatostilbene-2,2'-disulfonic Acid inhibits the reaction [FOLT-1 protein results in increased uptake of the compound] (PMID 17475669)
- FOLT-1 protein results in increased uptake of the compound (PMID 17475669)
- Leucovorin inhibits the reaction [FOLT-1 protein results in increased uptake of the compound] (PMID 17475669)
- Methotrexate inhibits the reaction [FOLT-1 protein results in increased uptake of the compound] (PMID 17475669)
- Sulfasalazine inhibits the reaction [FOLT-1 protein results in increased uptake of the compound] (PMID 17475669)

Compound: Folic Acid (MeSH D005492)
